Pathway figure: Signaling modules identified by correlational analysis of end points
Paper: Phosphoproteomic Analysis of Signaling Pathways in Head and Neck Squamous Cell Carcinoma Patient Samples. Mitchell J. Frederick, et al. Am J Pathol. 2011 Feb;178(2):548-571. PMC3070553, F11
Possible Homo sapiens genes, matched automatically to the figure's text: CDH5, EGFR, ERBB2, CTNNB1, SRC, GAB1, SMAD2, STAT3, PIAS3, BAD, GSK3A, GSK3B, PTEN, MARCKS

Caption: Signaling modules identified by correlational analysis of end points. A–F: Schematic diagram of modules identified in . End points in boxes were identified as part of the modules from RPPA end point correlational analysis, whereas proteins with ellipses were either not studied or did not cluster together with the rest of the module but are implicated in the pathway. Analytes in green or red text were globally reduced or elevated in tumors, respectively. Light blue arrows indicate that an end point directly or indirectly causes phosphorylation of another; and dark blue arrows, stimulation (direct or indirect). Solid black lines connect proteins that are known to complex with each other. A red perpendicular line represents inhibition. Because of overlap in common end points, the two signaling modules (I and F) from were consolidated into a single pathway (F).
